Thermodynamics of the reactions of tryptophanase (EC 4.1.99.1), NIST TECRDB

L-tryptophan(aq) + H2O(l) = indole(aq) + pyruvate(aq) + ammonia(aq)
  Tewari Y.B.; Goldberg R.N.; J. Solution Chem. 23 167 (1994). Method: calorimetry. Buffer: potassium phosphate (0.10 mol kg-1).
  - ΔH 63.2 kJ/mol, T 298.15 K, pH 7.82
L-tryptophan(aq) + H2O(l) = indole(aq) + pyruvate(aq) + ammonia(aq)
  Tewari Y.B.; Goldberg R.N.; J. Solution Chem. 23 167 (1994). Method: HPLC. Buffer: potassium phosphate (0.10 mol kg-1).
  - K' 8.9E-05, T 287.45 K, pH 7.98, rating A
  - K' 0.000154, T 292.15 K, pH 7.91, rating A
  - K' 0.000235, T 298.15 K, pH 7.76, rating A
  - K' 0.00024, T 298.15 K, pH 7.84, rating A
  - K' 0.000277, T 298.15 K, pH 7.85, rating A
  - K' 0.000212, T 298.15 K, pH 7.89, rating A
  - K' 0.000222, T 298.15 K, pH 7.97, rating A
  - K' 0.000259, T 298.15 K, pH 8.85, rating A
  - K' 0.000223, T 298.15 K, pH 8.85, rating A
  - K' 0.000424, T 304.25 K, pH 7.71, rating A
  - K' 0.000359, T 304.25 K, pH 7.71, rating A
  - K' 0.000598, T 310.15 K, pH 7.81, rating A
  - K' 8.3E-05, T 287.45 K, pH 7.98, rating A
  - K' 0.000571, T 310.15 K, pH 7.81, rating A
  - K' 0.000228, T 298.15 K, pH 7.77, rating A
  - K' 0.000261, T 298.15 K, pH 7.93, rating A
  - K' 0.000959, T 316.15 K, pH 7.94, rating A
  - K' 0.000265, T 298.15 K, pH 7.93, rating A
  - K' 0.00101, T 316.15 K, pH 7.92, rating A
  - K' 0.000137, T 292.15 K, pH 7.9, rating A